Type: protein family
Organism: Homo sapiens

Targets:
[this protein family] is a component of Class I MHC (complex). PMID 28367149

Regulator: HLA1
Identifier: SIGNOR-PF87
Members: HLA-B, HLA-A, HLA-C, HLA-E, HLA-G, HLA-F